Caption: Distribution of Actinidia ESTs in the carotenoid biosynthetic pathway. Previously published sequences in GenBank belonging to the carotenoid biosynthetic pathway [] were used to identify genes in the Actinidia EST database using BLAST searches. ESTs refers to the number of ESTs found in the Actinidia EST database for each step of the pathway.
Paper: Analysis of expressed sequence tags from Actinidia: applications of a cross species EST database for gene discovery in the areas of flavor, health, color and ripening. Ross N Crowhurst, et al. BMC Genomics. 2008;9:351-351. PMC2515324, F7
Pathway figure: Distribution of Actinidia ESTs in the carotenoid biosynthetic pathway
